perfluorooctanoic acid (part 4 of 4)
Mus musculus, Comparative Toxicogenomics Database, MeSH C023036

- perfluorooctanoic acid results in decreased embryonic brain development, in Brain (PMID 40347494)
- perfluorooctanoic acid affects embryonic liver development, in Liver (PMID 36436258)
- perfluorooctanoic acid affects embryonic placenta development, in Embryo, Mammalian, Placenta (PMID 32074459)
- perfluorooctanoic acid affects eosinophil homeostasis, in Skin, Eosinophils (PMID 31904477)
- [perfluorooctanoic acid results in decreased estradiol secretion] which results in decreased secretion of Estradiol, in Ovarian Follicle (PMID 35104888)
- [perfluorooctane sulfonic acid co-treated with perfluorooctanoic acid co-treated with perfluorohexanesulfonic acid co-treated with perfluorodecanoic acid co-treated with perfluoro-n-heptanoic acid co-treated with perfluoroundecanoic acid co-treated with perfluoro-n-nonanoic acid] affects estrogen secretion, in Granulosa Cells, Cells, Cultured, Extracellular Fluid (PMID 39933620)
- [[perfluorooctane sulfonic acid co-treated with perfluorooctanoic acid co-treated with perfluorohexanesulfonic acid co-treated with perfluorodecanoic acid co-treated with perfluoro-n-heptanoic acid co-treated with perfluoroundecanoic acid co-treated with perfluoro-n-nonanoic acid] affects estrogen secretion] which results in decreased secretion of Estradiol, in Granulosa Cells, Cells, Cultured, Extracellular Fluid (PMID 39933620)
- [perfluorooctanoic acid results in decreased estrone secretion] which results in decreased secretion of Estrone, in Ovarian Follicle (PMID 35104888)
- [perfluorooctane sulfonic acid co-treated with perfluorooctanoic acid co-treated with perfluoro-n-nonanoic acid co-treated with perfluorohexanesulfonic acid co-treated with ammonium 2,3,3,3-tetrafluoro-2-(heptafluoropropoxy)-propanoate] results in increased fat cell differentiation, in Bone Marrow, Mesoderm, Cells (PMID 39111555)
- [perfluorooctane sulfonic acid co-treated with perfluorooctanoic acid co-treated with perfluoro-n-nonanoic acid co-treated with perfluorohexanesulfonic acid co-treated with ammonium 2,3,3,3-tetrafluoro-2-(heptafluoropropoxy)-propanoate] results in increased fat cell differentiation, in Bone Marrow (PMID 39111555)
- perfluorooctanoic acid promotes the reaction [Rosiglitazone promotes the reaction [[1-Methyl-3-isobutylxanthine co-treated with INS1 protein co-treated with Dexamethasone] results in increased fat cell differentiation]], in 3T3-L1 Cells (PMID 34800597)
- perfluorooctanoic acid results in increased fat cell differentiation, in Bone Marrow, Mesoderm, Cells (PMID 39111555)
- Dietary Fats promotes the reaction [perfluorooctanoic acid results in increased fatty acid beta-oxidation using acyl-CoA oxidase], in Liver (PMID 30711707)
- perfluorooctanoic acid results in increased fatty acid beta-oxidation using acyl-CoA oxidase, in Liver (PMID 30711707)
- perfluorooctanoic acid affects fatty acid metabolic process, in Liver (PMID 36436258)
- perfluorooctanoic acid results in decreased follicular B cell differentiation, in Spleen, B-Lymphocytes (PMID 37162486)
- perfluorooctanoic acid results in increased follicular B cell differentiation, in Spleen, B-Lymphocytes (PMID 37162486)
- [perfluorooctanoic acid affects mitotic cell cycle] which results in decreased G2/M transition of mitotic cell cycle, in 3T3-L1 Cells, Fibroblasts (PMID 29094436)
- [Glucose co-treated with perfluorooctanoic acid] affects glucagon secretion, in Pancreas, Cell Line, Tumor (PMID 36613676)
- [[Glucose co-treated with perfluorooctanoic acid] affects glucagon secretion] which results in increased secretion of Glucagon, in Pancreas, Cell Line, Tumor (PMID 36613676)
- perfluorooctanoic acid affects glucagon secretion, in Pancreas, Cell Line, Tumor (PMID 36613676)
- [perfluorooctanoic acid affects glucagon secretion] which results in decreased secretion of Glucagon, in Pancreas, Cell Line, Tumor (PMID 36613676)
- perfluorooctanoic acid results in decreased gluconeogenesis, in Liver (PMID 28947262)
- perfluorooctanoic acid results in increased gluconeogenesis, in Blood (PMID 28947262)
- perfluorooctanoic acid results in decreased glycogen biosynthetic process, in Liver (PMID 28947262)
- perfluorooctanoic acid promotes the reaction [OVAL protein results in increased histamine secretion], in Serum (PMID 27682001)
- perfluorooctanoic acid promotes the reaction [[[OVAL protein results in increased inflammatory response to antigenic stimulus] which results in increased histamine secretion by mast cell] which results in increased secretion of Histamine], in Blood, Mast Cells (PMID 27682001)
- perfluorooctanoic acid results in decreased homotypic cell-cell adhesion, in Leydig Cells, Cell Line (PMID 37044272)
- perfluorooctanoic acid results in increased hydrogen peroxide biosynthetic process, in Liver (PMID 26054880)
- Quercetin inhibits the reaction [perfluorooctanoic acid results in increased hydrogen peroxide biosynthetic process], in Liver (PMID 26054880)
- perfluorooctanoic acid affects immune response, in Spleen (PMID 31904477)
- [perfluorooctanoic acid affects immune response] which results in decreased T cell proliferation, in Lymph Nodes, CD4-Positive T-Lymphocytes (PMID 31904477)
- [perfluorooctanoic acid affects immune response] which results in decreased T cell proliferation, in Lymph Nodes, CD8-Positive T-Lymphocytes (PMID 31904477)
- [perfluorooctanoic acid affects immune response] which results in increased monocyte proliferation, in Spleen, Monocytes (PMID 31904477)
- [perfluorooctanoic acid affects immune response] which results in increased T cell proliferation, in Spleen, CD4-Positive T-Lymphocytes (PMID 31904477)
- [perfluorooctanoic acid affects immune response] which results in increased T cell proliferation, in Spleen, CD8-Positive T-Lymphocytes (PMID 31904477)
- perfluorooctanoic acid promotes the reaction [OVAL protein results in increased immunoglobulin production involved in immunoglobulin-mediated immune response], in Blood (PMID 27682001)
- perfluorooctanoic acid results in increased immunoglobulin production involved in immunoglobulin-mediated immune response, in Blood (PMID 27682001)
- Dietary Fats, Unsaturated promotes the reaction [perfluorooctanoic acid results in increased leukocyte migration involved in inflammatory response], in Liver (PMID 23626681)
- perfluorooctanoic acid results in increased leukocyte migration involved in inflammatory response, in Liver (PMID 23626681, 26054880, 35066053)
- Quercetin inhibits the reaction [perfluorooctanoic acid results in increased leukocyte migration involved in inflammatory response], in Liver (PMID 26054880)
- perfluorooctanoic acid results in increased lipid biosynthetic process, in Liver, Cell Line (PMID 25092180)
- perfluorooctanoic acid results in increased lipid catabolic process, in Liver (PMID 26054880)
- Quercetin inhibits the reaction [perfluorooctanoic acid results in increased lipid catabolic process], in Liver (PMID 26054880)
- 2-chloro-5-nitrobenzanilide inhibits the reaction [[Dexamethasone co-treated with INS1 protein co-treated with 1-Methyl-3-isobutylxanthine co-treated with perfluorooctanoic acid] results in increased lipid droplet formation], in 3T3-L1 Cells, Fibroblasts (PMID 29094436)
- [Dexamethasone co-treated with INS1 protein co-treated with 1-Methyl-3-isobutylxanthine co-treated with perfluorooctanoic acid] results in increased lipid droplet formation, in 3T3-L1 Cells, Fibroblasts (PMID 29094436)
- [perfluorooctanoic acid co-treated with Dietary Fats] results in increased lipid droplet formation, in Liver (PMID 34464680)
- [perfluorooctanoic acid co-treated with perfluorooctane sulfonic acid co-treated with perfluorohexanesulfonic acid co-treated with Dietary Fats] results in increased lipid droplet formation, in Liver (PMID 34464680)
- perfluorooctanoic acid results in increased lipid droplet formation, in Liver (PMID 32320774, 38182912)
- Dietary Fats, Unsaturated promotes the reaction [perfluorooctanoic acid results in increased lipid droplet organization], in Hepatocytes (PMID 23626681)
- perfluorooctanoic acid results in increased lipid droplet organization, in Hepatocytes (PMID 23626681)
- [perfluorooctane sulfonic acid co-treated with perfluorooctanoic acid co-treated with perfluorohexanesulfonic acid co-treated with perfluorodecanoic acid co-treated with perfluoro-n-heptanoic acid co-treated with perfluoroundecanoic acid co-treated with perfluoro-n-nonanoic acid] affects lipid oxidation, in Granulosa Cells, Cells, Cultured (PMID 39933620)
- perfluorooctanoic acid results in increased lipid oxidation, in Ovary (PMID 28219760)
- [perfluorooctanoic acid results in increased lipid oxidation] which results in increased abundance of Malondialdehyde, in Ovary (PMID 28219760)
- perfluorooctanoic acid results in increased lipopolysaccharide transport, in Serum (PMID 35066053)
- perfluorooctanoic acid results in increased lipoprotein lipase activity, in Liver (PMID 30657992)
- perfluorooctanoic acid affects locomotion involved in locomotory behavior (PMID 36105436)
- perfluorooctanoic acid results in decreased luteinization, in Ovarian Follicle (PMID 28219760)
- [[perfluorooctanoic acid co-treated with perfluorooctane sulfonic acid co-treated with ammonium 2,3,3,3-tetrafluoro-2-(heptafluoropropoxy)-propanoate co-treated with perfluorobutanesulfonic acid] results in decreased luteinizing hormone secretion] which results in decreased secretion of LHB protein, in Serum (PMID 39141488)
- perfluorooctanoic acid affects mast cell homeostasis, in Skin, Mast Cells (PMID 31904477)
- [perfluorooctanoic acid affects regulation of mitochondrial membrane potential] which results in increased membrane depolarization, in Leydig Cells, Cell Line, Mitochondria (PMID 37044272)
- perfluorooctanoic acid results in increased membrane depolarization, in Leydig Cells, Cell Line, Mitochondria (PMID 37044272)
- NFE2L2 gene mutant form promotes the reaction [perfluorooctanoic acid results in increased membrane lipid catabolic process], in Astrocytes (PMID 33812015)
- perfluorooctanoic acid results in increased membrane lipid catabolic process, in Astrocytes (PMID 33812015)
- [[perfluorooctane sulfonic acid co-treated with perfluorooctanoic acid co-treated with perfluorohexanesulfonic acid co-treated with perfluorodecanoic acid co-treated with perfluoro-n-heptanoic acid co-treated with perfluoroundecanoic acid co-treated with perfluoro-n-nonanoic acid] affects regulation of mitochondrial membrane potential] which results in increased mitochondrial depolarization, in Granulosa Cells, Cells, Cultured, Mitochondria (PMID 39933620)
- [perfluorooctane sulfonic acid co-treated with perfluorooctanoic acid co-treated with perfluorohexanesulfonic acid co-treated with perfluorodecanoic acid co-treated with perfluoro-n-heptanoic acid co-treated with perfluoroundecanoic acid co-treated with perfluoro-n-nonanoic acid] results in increased mitochondrial depolarization, in Granulosa Cells, Cells, Cultured, Mitochondria (PMID 39933620)
- perfluorooctanoic acid affects mitotic cell cycle, in 3T3-L1 Cells, Fibroblasts (PMID 29094436)
- [perfluorooctanoic acid affects mitotic cell cycle] which results in increased mitotic S phase, in 3T3-L1 Cells, Fibroblasts (PMID 29094436)
- perfluorooctanoic acid affects mitotic cell cycle process, in Embryo, Mammalian, Stem Cells, Cells, Cultured (PMID 35678645)
- [perfluorooctanoic acid affects mitotic cell cycle process] which results in increased mitotic G1 phase, in Embryo, Mammalian, Stem Cells, Cells, Cultured (PMID 35678645)
- perfluorooctanoic acid results in decreased monocyte proliferation, in Lymph Nodes, Monocytes (PMID 31904477)
- perfluorooctanoic acid results in increased monocyte proliferation, in Spleen, Monocytes (PMID 31904477)
- perfluorooctanoic acid results in increased necrotic cell death, in Brain, Tumor Cells, Cultured (PMID 23948355)
- perfluorooctanoic acid results in increased negative regulation of adipose tissue development, in Intra-Abdominal Fat (PMID 30711707)
- perfluorooctanoic acid results in increased negative regulation of adipose tissue development, in Adipose Tissue (PMID 36115532)
- perfluorooctanoic acid results in increased negative regulation of bile acid biosynthetic process, in Liver (PMID 38181850)
- PPARA protein promotes the reaction [perfluorooctanoic acid results in increased negative regulation of bile acid biosynthetic process], in Liver (PMID 38181850)
- perfluorooctanoic acid results in increased negative regulation of bile acid secretion, in Blood, Serum (PMID 38181850)
- PPARA protein promotes the reaction [perfluorooctanoic acid results in increased negative regulation of bile acid secretion], in Blood, Serum (PMID 38181850)
- perfluorooctanoic acid results in increased negative regulation of cell growth, in Intra-Abdominal Fat, Adipocytes (PMID 30711707)
- perfluorooctanoic acid results in increased negative regulation of cell population proliferation, in Hepatocytes, Cell Line, Tumor (PMID 30547568)
- perfluorooctanoic acid results in increased negative regulation of cholesterol biosynthetic process, in Plasma (PMID 36115532)
- perfluorooctanoic acid results in increased negative regulation of cristae formation, in Astrocytes, Mitochondria (PMID 33812015)
- [[perfluoro-n-nonanoic acid co-treated with perfluorodecanoic acid co-treated with perfluoroundecanoic acid co-treated with perfluorododecanoic acid co-treated with perfluorooctanoic acid co-treated with perfluorooctane sulfonic acid] results in increased negative regulation of dopamine biosynthetic process] which results in decreased abundance of Dopamine, in Brain (PMID 34371090)
- perfluorooctanoic acid results in increased negative regulation of glycogen biosynthetic process, in Liver (PMID 36115532)
- [perfluorooctanoic acid results in increased negative regulation of glycogen biosynthetic process] which results in decreased abundance of Glycogen, in Liver (PMID 35066053)
- perfluorooctanoic acid inhibits the reaction [Tretinoin results in increased neurogenesis], in Brain, Tumor Cells, Cultured (PMID 23948355)
- perfluorooctanoic acid results in decreased neurogenesis, in Brain, Tumor Cells, Cultured (PMID 23948355)
- perfluorooctanoic acid affects neutrophil homeostasis, in Skin, Neutrophils (PMID 31904477)
- perfluorooctanoic acid affects ovarian follicle development, in Ovarian Follicle (PMID 36152675)
- Verteporfin inhibits the reaction [perfluorooctanoic acid affects ovarian follicle development], in Ovarian Follicle (PMID 36152675)
- [perfluorooctane sulfonic acid co-treated with perfluorooctanoic acid co-treated with perfluorohexanesulfonic acid co-treated with perfluorodecanoic acid co-treated with perfluoro-n-heptanoic acid co-treated with perfluoroundecanoic acid co-treated with perfluoro-n-nonanoic acid] results in decreased oxidative phosphorylation, in Granulosa Cells, Cells, Cultured, Mitochondria (PMID 39933620)
- NFE2L2 gene mutant form promotes the reaction [perfluorooctanoic acid results in increased positive regulation of apoptotic process], in Astrocytes (PMID 33812015)
- perfluorooctanoic acid results in increased positive regulation of apoptotic process, in Ovary (PMID 28219760)
- perfluorooctanoic acid results in increased positive regulation of autophagosome assembly, in Liver (PMID 26879310)
- perfluorooctanoic acid results in decreased positive regulation of autophagosome maturation, in Liver (PMID 26879310)
- Dietary Fats, Unsaturated promotes the reaction [perfluorooctanoic acid results in increased positive regulation of cell death], in Hepatocytes (PMID 23626681)
- perfluorooctanoic acid results in increased positive regulation of cell death, in Hepatocytes (PMID 23626681)
- perfluorooctanoic acid inhibits the reaction [Dietary Fats results in increased positive regulation of cell growth], in Intra-Abdominal Fat, Adipocytes (PMID 30711707)
- perfluorooctanoic acid results in increased positive regulation of cell size, in Hepatocytes (PMID 28049043)
- perfluorooctanoic acid results in increased positive regulation of cellular catabolic process, in Liver (PMID 30685356)
- [perfluorooctanoic acid results in increased positive regulation of cellular catabolic process] which results in increased hydrolysis of 4-nitrophenyl valerate, in Liver (PMID 30685356)
- PPARA gene mutant form inhibits the reaction [perfluorooctanoic acid results in increased positive regulation of cellular catabolic process], in Liver (PMID 30685356)
- PPARA gene mutant form inhibits the reaction [[perfluorooctanoic acid results in increased positive regulation of cellular catabolic process] which results in increased hydrolysis of 4-nitrophenyl valerate], in Liver (PMID 30685356)
- [perfluorooctanoic acid results in increased positive regulation of glucose metabolic process] which results in decreased abundance of Blood Glucose, in Blood (PMID 36115532)
- perfluorooctanoic acid results in increased positive regulation of hydrogen peroxide biosynthetic process, in Ovary (PMID 28219760)
- perfluorooctanoic acid promotes the reaction [Amino Acids, Peptides, and Proteins affects positive regulation of interleukin-6 production], in Liver (PMID 23458897)
- [perfluorooctanoic acid results in increased positive regulation of lipid metabolic process] which results in increased abundance of Triglycerides, in Liver (PMID 34627976)
- [perfluorooctanoic acid co-treated with Dietary Fats] results in increased positive regulation of organ growth, in Liver (PMID 30711707)
- perfluorooctanoic acid results in increased positive regulation of organ growth, in Liver (PMID 30685356, 30711707)
- perfluorooctanoic acid results in decreased positive regulation of progesterone secretion, in Ovary (PMID 28219760)
- perfluorooctanoic acid results in increased positive regulation of sequestering of triglyceride, in Liver (PMID 28049043)
- PPARA gene mutant form inhibits the reaction [perfluorooctanoic acid results in increased positive regulation of sequestering of triglyceride], in Liver (PMID 28049043)
- perfluorooctanoic acid results in decreased positive regulation of superoxide dismutase activity, in Ovary (PMID 28219760)
- [perfluorooctanoic acid affects positive regulation of triglyceride biosynthetic process] which results in increased abundance of Triglycerides, in Liver (PMID 34252412)
- PPARA gene mutant form promotes the reaction [[perfluorooctanoic acid affects positive regulation of triglyceride biosynthetic process] which results in increased abundance of Triglycerides], in Serum (PMID 34252412)
- [[perfluorooctanoic acid co-treated with perfluorooctane sulfonic acid co-treated with ammonium 2,3,3,3-tetrafluoro-2-(heptafluoropropoxy)-propanoate co-treated with perfluorobutanesulfonic acid] results in increased positive regulation of tumor necrosis factor production] which results in increased secretion of LHB protein, in Serum (PMID 39141488)
- perfluorooctanoic acid results in increased positive regulation of very-low-density lipoprotein particle clearance, in Liver (PMID 30657992)
- [perfluorooctanoic acid co-treated with perfluorooctane sulfonic acid co-treated with ammonium 2,3,3,3-tetrafluoro-2-(heptafluoropropoxy)-propanoate co-treated with perfluorobutanesulfonic acid] results in decreased primary ovarian follicle growth, in Ovarian Follicle (PMID 39141488)
- [perfluorooctanoic acid co-treated with perfluorooctane sulfonic acid co-treated with ammonium 2,3,3,3-tetrafluoro-2-(heptafluoropropoxy)-propanoate co-treated with perfluorobutanesulfonic acid] results in decreased proestrus, in Vagina (PMID 39141488)
- perfluorooctanoic acid affects progesterone metabolic process, in Leydig Cells, Cell Line, Tumor (PMID 30508572)
- [perfluorooctanoic acid affects progesterone metabolic process] which affects the secretion of 17-alpha-Hydroxyprogesterone, in Leydig Cells, Cell Line, Tumor (PMID 30508572)
- [perfluorooctane sulfonic acid co-treated with perfluorooctanoic acid co-treated with perfluorohexanesulfonic acid co-treated with perfluorodecanoic acid co-treated with perfluoro-n-heptanoic acid co-treated with perfluoroundecanoic acid co-treated with perfluoro-n-nonanoic acid] affects progesterone secretion, in Granulosa Cells, Cells, Cultured, Extracellular Fluid (PMID 39933620)
- [[perfluorooctane sulfonic acid co-treated with perfluorooctanoic acid co-treated with perfluorohexanesulfonic acid co-treated with perfluorodecanoic acid co-treated with perfluoro-n-heptanoic acid co-treated with perfluoroundecanoic acid co-treated with perfluoro-n-nonanoic acid] affects progesterone secretion] which results in decreased secretion of Progesterone, in Granulosa Cells, Cells, Cultured, Extracellular Fluid (PMID 39933620)
- [perfluorooctanoic acid results in decreased progesterone secretion] which results in decreased secretion of Progesterone, in Serum (PMID 35104888)
- perfluorooctanoic acid results in increased pyruvate biosynthetic process, in Liver (PMID 28947262)
- Butylated Hydroxytoluene inhibits the reaction [[perfluorooctanoic acid results in increased reactive oxygen species biosynthetic process] which results in increased abundance of Reactive Oxygen Species], in Astrocytes (PMID 33812015)
- NFE2L2 gene mutant form promotes the reaction [[perfluorooctanoic acid results in increased reactive oxygen species biosynthetic process] which results in increased abundance of Reactive Oxygen Species], in Astrocytes (PMID 33812015)
- [perfluorooctanoic acid results in increased reactive oxygen species biosynthetic process] which results in increased abundance of Reactive Oxygen Species, in Astrocytes (PMID 33812015)
- [perfluorooctane sulfonic acid co-treated with perfluorooctanoic acid co-treated with perfluorohexanesulfonic acid co-treated with perfluorodecanoic acid co-treated with perfluoro-n-heptanoic acid co-treated with perfluoroundecanoic acid co-treated with perfluoro-n-nonanoic acid] affects reactive oxygen species metabolic process, in Granulosa Cells, Cells, Cultured (PMID 39933620)
- [[perfluorooctane sulfonic acid co-treated with perfluorooctanoic acid co-treated with perfluorohexanesulfonic acid co-treated with perfluorodecanoic acid co-treated with perfluoro-n-heptanoic acid co-treated with perfluoroundecanoic acid co-treated with perfluoro-n-nonanoic acid] affects reactive oxygen species metabolic process] which results in increased abundance of Reactive Oxygen Species, in Granulosa Cells, Cells, Cultured (PMID 39933620)
- perfluorooctanoic acid affects regulation of adipose tissue development, in Liver (PMID 36436258)
- perfluorooctanoic acid affects regulation of B cell differentiation, in Spleen, B-Lymphocytes (PMID 37162486)
- perfluorooctanoic acid affects regulation of cell size, in Liver (PMID 32320774)
- perfluorooctanoic acid affects regulation of cholesterol metabolic process, in Plasma (PMID 30657992)
- perfluorooctanoic acid affects regulation of eating behavior (PMID 26001964)
- UCP1 affects the reaction [perfluorooctanoic acid affects regulation of eating behavior] (PMID 26001964)
- perfluorooctanoic acid affects regulation of immunoglobulin production, in Serum (PMID 37162486)
- [perfluorooctane sulfonic acid co-treated with perfluorooctanoic acid co-treated with perfluorohexanesulfonic acid co-treated with perfluorodecanoic acid co-treated with perfluoro-n-heptanoic acid co-treated with perfluoroundecanoic acid co-treated with perfluoro-n-nonanoic acid] affects regulation of mitochondrial membrane potential, in Granulosa Cells, Cells, Cultured, Mitochondria (PMID 39933620)
- perfluorooctanoic acid affects regulation of mitochondrial membrane potential, in Leydig Cells, Cell Line, Mitochondria (PMID 37044272)
- perfluorooctanoic acid affects regulation of oxidative phosphorylation, in Liver (PMID 36436258)
- perfluorooctanoic acid affects regulation of triglyceride metabolic process, in Plasma (PMID 30657992)
- perfluorooctanoic acid affects response to toxic substance, in Liver (PMID 23458897)
- [perfluorooctanoic acid results in decreased steroid hormone secretion] which results in decreased secretion of Pregnenolone, in Serum (PMID 35104888)
- perfluorooctanoic acid affects steroid metabolic process, in Blood, Serum (PMID 37422089)
- perfluorooctanoic acid affects suckling behavior (PMID 36105436)
- [perfluorooctane sulfonic acid co-treated with perfluorooctanoic acid co-treated with perfluorohexanesulfonic acid co-treated with perfluorodecanoic acid co-treated with perfluoro-n-heptanoic acid co-treated with perfluoroundecanoic acid co-treated with perfluoro-n-nonanoic acid] results in decreased superoxide dismutase activity, in Granulosa Cells, Cells, Cultured (PMID 39933620)
- perfluorooctanoic acid results in decreased superoxide dismutase activity, in Liver (PMID 26054880)
- Quercetin inhibits the reaction [perfluorooctanoic acid results in decreased superoxide dismutase activity], in Liver (PMID 26054880)
- perfluorooctanoic acid results in decreased T cell proliferation, in Lymph Nodes, CD4-Positive T-Lymphocytes (PMID 31904477)
- perfluorooctanoic acid results in decreased T cell proliferation, in Lymph Nodes, CD8-Positive T-Lymphocytes (PMID 31904477)
- perfluorooctanoic acid results in increased T cell proliferation, in Spleen, CD4-Positive T-Lymphocytes (PMID 31904477)
- perfluorooctanoic acid results in increased T cell proliferation, in Spleen, CD8-Positive T-Lymphocytes (PMID 31904477)
- perfluorooctanoic acid results in increased T cell proliferation, in Skin, T-Lymphocytes (PMID 31904477)
- perfluorooctanoic acid results in decreased T cell proliferation involved in immune response, in Lymph Nodes, CD4-Positive T-Lymphocytes (PMID 31904477)
- perfluorooctanoic acid results in decreased T cell proliferation involved in immune response, in Lymph Nodes, CD8-Positive T-Lymphocytes (PMID 31904477)
- perfluorooctanoic acid results in increased T cell proliferation involved in immune response, in Spleen, CD4-Positive T-Lymphocytes (PMID 31904477)
- perfluorooctanoic acid results in increased T cell proliferation involved in immune response, in Spleen, CD8-Positive T-Lymphocytes (PMID 31904477)
- [perfluorooctanoic acid results in increased testosterone secretion] which results in increased secretion of Testosterone, in Serum (PMID 35104888)
- 2-chloro-5-nitrobenzanilide inhibits the reaction [[Dexamethasone co-treated with INS1 protein co-treated with 1-Methyl-3-isobutylxanthine co-treated with perfluorooctanoic acid] results in increased triglyceride biosynthetic process], in 3T3-L1 Cells, Fibroblasts (PMID 29094436)
- [Dexamethasone co-treated with INS1 protein co-treated with 1-Methyl-3-isobutylxanthine co-treated with perfluorooctanoic acid] results in increased triglyceride biosynthetic process, in 3T3-L1 Cells, Fibroblasts (PMID 29094436)
- perfluorooctanoic acid results in decreased triglyceride biosynthetic process, in Liver (PMID 25092180)
- perfluorooctanoic acid affects triglyceride homeostasis, in Plasma (PMID 30657992)
- perfluorooctanoic acid inhibits the reaction [Dietary Fats results in decreased triglyceride homeostasis], in Liver (PMID 30711707)
- perfluorooctanoic acid inhibits the reaction [[Dietary Fats results in decreased triglyceride homeostasis] which results in increased abundance of Triglycerides], in Liver (PMID 30711707)
- perfluorooctanoic acid affects triglyceride metabolic process, in Serum (PMID 32074459)
- perfluorooctanoic acid affects triglyceride metabolic process, in Liver (PMID 34464680, 38182912)
- perfluorooctanoic acid affects triglyceride metabolic process, in Plasma (PMID 38182912)
- [perfluorooctanoic acid affects triglyceride metabolic process] which results in decreased abundance of Triglycerides, in Serum (PMID 32074459)
- [perfluorooctanoic acid affects triglyceride metabolic process] which results in decreased abundance of Triglycerides, in Plasma (PMID 38182912)
- [perfluorooctanoic acid affects triglyceride metabolic process] which results in increased abundance of Triglycerides, in Liver (PMID 34464680, 38182912)
- [perfluorooctanoic acid co-treated with perfluorooctane sulfonic acid co-treated with perfluorohexanesulfonic acid co-treated with Dietary Fats] affects triglyceride metabolic process, in Liver (PMID 34464680)
- [[perfluorooctanoic acid co-treated with perfluorooctane sulfonic acid co-treated with perfluorohexanesulfonic acid co-treated with Dietary Fats] affects triglyceride metabolic process] which results in increased abundance of Triglycerides, in Liver (PMID 34464680)
- [perfluorooctanoic acid co-treated with perfluorooctane sulfonic acid co-treated with perfluorohexanesulfonic acid] inhibits the reaction [[Dietary Fats affects triglyceride metabolic process] which results in increased abundance of Triglycerides], in Liver (PMID 34464680)
- perfluorooctanoic acid results in decreased very-low-density lipoprotein particle assembly, in Plasma (PMID 30657992)
